Pathway figure: Quercetin Can Improve Spinal Cord Injury by Regulating the mTOR Signaling Pathway
Paper: Quercetin Can Improve Spinal Cord Injury by Regulating the mTOR Signaling Pathway. Xichen Wang, et al. Front Neurol. 2022;13:905640. PMC9163835, F2
Candidate Homo sapiens genes, from OCR of the figure and alias matching: STAT3, TSC2, TSC1, MTOR, HMGB1, TLR4, TFEB
Candidate Mus musculus genes, from OCR of the figure and alias matching: Stat3, Tsc2, Tsc1, Mtor, Hmgb1, Tlr4, Tfeb

Caption: TNF-α binds to its receptor, activates PI3K, and promotes Akt phosphorylation. The Akt activates the mTOR. The HMGB1 binds to the TLR4 to inhibit the activation of the AMPK and trigger MAPK. The inhibition of the AMPK reduces the phosphorylation of TSC1/2, thereby hindering the activation of the mTOR. The MAPK promotes the phosphorylation of JNK, p38, and ERK to activate the mTOR. The mTOR stimulates STAT3 and facilitates the phosphorylation of IKKα/β. The mTOR can suppress the TFEB activation, which in turn may inhibit the IKKα/β phosphorylation. The activation of the NF-κB promotes the release of p65. When p65 is released into the cytoplasm, it translocates to the nucleus and upregulatesthe expression of inflammatory factors.
